Pathway figure: Extrinsic and intrinsic cell death signaling pathways
Paper: Cross-Talk in Cell Death Signaling. Sophie Roy, et al. J Exp Med. 2000 Oct 16;192(8):f21-f26. PMC2195865, F1
Automatic matches of the figure's words to Homo sapiens gene names (unchecked): BAX, BID, FADD

Caption: Extrinsic and intrinsic cell death signaling pathways. The majority of proteolytic cleavage events that manifest the apoptotic phenotype are mediated by ‘effector’ caspases, such as caspase-3 and caspase-7, which become fully activated when the large and small subunits that are harbored within the dormant proenzyme are liberated after endoproteolysis by upstream ‘initiator’ caspases, such as caspase-8 and caspase-9. The initiator caspases themselves are activated by autoproteolytic activation after facilitated oligomerization. In the extrinsic pathway, this occurs as a consequence of ligand binding to ‘death receptor’ complexes, which leads to the recruitment of procaspase-8 via the adapter molecule FADD/Mort1. This pathway is modulated by the availability of the molecular components (putative type I and type II cells differ in this regard) and dominant-negative regulators such as decoy receptors and cFLIP/usurpin. For the majority of cell death stimuli, the intrinsic death signal is communicated through the mitochondrion by an unknown mechanism, which leads to several changes in the organelle, including the release of polypeptidic agents dangereux, such as cytochrome c and second mitochondria-derived activator of caspases (SMAC)/Diablo. This pathway is highly dependent on the stoichiometry of anti- versus proapoptotic Bcl-2 family members. When enabled, caspase-9 activation occurs at the hands of the oligomerization mediator APAF-1, which requires cytochrome c for the appropriate conformation. SMAC/Diablo helps to cross another apoptosis checkpoint by sequestering inhibitors of apoptosis protein (IAPs), which would otherwise block the actions of downstream effector caspases even in the presence of proteolytic maturation. Controversy surrounds the degree to which cross-talk occurs between the extrinsic and intrinsic pathways in vivo. At a molecular level, this appears to occur via the proteolysis of BID, which normally serves an antiapoptotic role within the intrinsic pathway until it is truncated (to tBID) by caspase-8 (derived from the extrinsic pathway), whereupon it promotes activation of the intrinsic pathway. In principle, signals from the extrinsic pathway may require the assistance of the intrinsic pathway, for example, when the signal strength is weak or when the IAP barrier is high and the actions of SMAC/Diablo become necessary.
